3',5'-cyclic di-GMP biosynthesis in Caulobacter vibrioides (strain NA1000 / CB15N) (Caulobacter crescentus)

Class: Purine metabolism

Member: Response regulator PleD, gene pleD (CCNA_02546), UniProt B8GZM2, EC 2.7.7.65
  2 GTP = 3',3'-c-di-GMP + 2 diphosphate [RHEA:24898] PMID:15075296
  Cofactors: Mg(2+)
  Regulation: Allosterically inhibited by dimers of the product c-di-GMP.
  Location: Cytoplasm
  Function: Response regulator that is part of a signal transduction pathway controlling cell differentiation in the swarmer-to-stalked cell transition.
  Function: Catalyzes the condensation of two GTP molecules to the cyclic dinucleotide di-GMP (c-di-GMP), which acts as a secondary messenger.
